Apoptosis - Homo sapiens (human)
KEGG pathway hsa04210
Organism: Homo sapiens (human) (Eukaryotes > Animals > Mammals > Primates)
Class: Cellular Processes > Cell growth and death

Apoptosis is a genetically programmed process for the elimination of damaged or redundant cells by activation of caspases (aspartate-specific cysteine proteases). The onset of apoptosis is controlled by numerous interrelating processes. The 'extrinsic' pathway involves stimulation of members of the tumor necrosis factor (TNF) receptor subfamily, such as TNFRI, CD95/Fas or TRAILR (death receptors), located at the cell surface, by their specific ligands, such as TNF-alpha, FasL or TRAIL, respectively. The 'intrinsic' pathway is activated mainly by non-receptor stimuli, such as DNA damage, ER stress, metabolic stress, UV radiation or growth-factor deprivation. The central event in the 'intrinsic' pathway is the mitochondrial outer membrane permeabilization (MOMP), which leads to the release of cytochrome c. These two pathways converge at the level of effector caspases, such as caspase-3 and caspase-7. The third major pathway is initiated by the constituents of cytotoxic granules (e.g. Perforin and Granzyme B) that are released by CTLs (cytotoxic T-cells) and NK (natural killer) cells. Granzyme B, similarly to the caspases, cleaves its substrates after aspartic acid residues, suggesting that this protease has the ability to activate members of the caspase family directly. It is the balance between the pro-apoptotic and anti-apoptotic signals that eventually determines whether cells will undergo apoptosis, survive or proliferate. TNF family of ligands activates anti-apoptotic or cell-survival signals as well as apoptotic signals. NGF and Interleukin-3 promotes the survival, proliferation and differentiation of neurons or hematopoietic cells, respectively. Withdrawal of these growth factors leads to cell death, as described above.

Interactions and regulation:
Key: -> activation, -| inhibition, => induced expression, =| repressed expression, --- binding, -+- dissociation, ..> indirect effect, -/- lost interaction, ... state change.
TNFSF10 -> TNFRSF10B/TNFRSF10A
TNFRSF10B/TNFRSF10A -> FADD
FADD -> CASP8; CASP10
CASP10 -> BID
CASP8 -> CASP6; CASP3; CASP7; BID
CASP6 -| LMNA/LMNB1/LMNB2; ACTB/ACTG1
CASP7 -| PARP2 group (PARP2, PARP3, PARP1, PARP4); ACTB/ACTG1
CASP3 -| SPTAN1; PARP2 group; DFFA; ACTB/ACTG1
FASLG -> FAS
FAS -> FADD; DAXX
DAXX -> MAP3K5
MAP3K5 -> MAPK8/MAPK9/MAPK10 (phosphorylation)
MAPK8/MAPK9/MAPK10 -| BCL2L1; BCL2 (phosphorylation)
MAPK8/MAPK9/MAPK10 -> BID
MAPK8/MAPK9/MAPK10 -> BAD; JUN; FOS (phosphorylation)
BAD -| BCL2
BCL2 -| BAX; BAK1
BCL2L1 -| BAX; BAK1
FOS => TP53; FAS; FASLG; BCL2L11; HRK
JUN => TP53; FAS; FASLG; BCL2L11; HRK
CFLAR -| CASP8; CASP10
the complex of TRAF2 + ERN1 -> MAP3K5
EIF2AK3 phosphorylates EIF2S1
EIF2S1 -> ATF4
ATF4 => DDIT3
DDIT3 -| BCL2L1; BCL2 (indirect effect)
Calcium cation -> CAPN1/CAPN2
CAPN1/CAPN2 -> CASP12
CASP12 -> CASP3; CASP7
NOL3 =| CASP8
GZMB -| TUBA1B group (TUBA1B, TUBA3E, TUBA3D, TUBA8, TUBA4A, TUBA3C, TUBA1A, TUBAL3, TUBA4B, TUBA1C); MCL1; LMNA/LMNB1/LMNB2; PARP2 group; DFFA
GZMB -> CASP3; CASP7; CASP8; BID
TNF -> TNFRSF1A
TNFRSF1A -> the complex of FADD + TRADD; the complex of TRAF2 + RIPK1 + TRADD
the complex of FADD + TRADD -> CASP8; CASP10
TRAF2 -> DAB2IP; MAP3K14
DAB2IP -> MAP3K5
MAP3K14 -> CHUK/IKBKB/IKBKG (phosphorylation)
CHUK/IKBKB/IKBKG phosphorylates NFKBIA
NFKBIA -+- NFKB1/RELA
NFKB1/RELA => PTPN13; CFLAR; BIRC2 group (BIRC2, BIRC3, XIAP, BIRC5); GADD45G/GADD45A/GADD45B; TRAF1/TRAF2; BCL2L1; BCL2A1
the complex of CASP2 + PIDD1 -> BID
CTSC group (CTSC, CTSB, CTSD, CTSH, CTSK, CTSL, CTSV, CTSO, CTSS, CTSW, CTSZ, CTSF) -| BCL2L1; BCL2; BIRC2 group
CTSC group -> BID
BIRC2 group -| CASP9; CASP3; CASP7
CASP9 -| PARP2 group
CASP9 -> CASP6; CASP3; CASP7
MCL1 -| BCL2L11
BCL2L11 -| BCL2L1; BCL2
BCL2L11 -> BAX
DIABLO -| BIRC2 group
SEPTIN4 -| BIRC2 group
HTRA2 -| BIRC2 group
ATM -> TP53 (phosphorylation)
TP53 => BAK1; BAX; PIDD1; BID; APAF1; TP53AIP1; FAS; TNFRSF10B/TNFRSF10A; BBC3; PMAIP1
PMAIP1 -| BCL2; BCL2L1
BBC3 -| BCL2; BCL2L1
CYCS -> CASP9
CYCS --- APAF1
APAF1 -> CASP9
NGF -> NTRK1
NTRK1 -> PIK3CA group (PIK3CA, PIK3CB, PIK3CD, PIK3R1, PIK3R2, PIK3R3, P3R3URF-PIK3R3); HRAS/KRAS/NRAS (indirect effect)
HRAS/KRAS/NRAS -> RAF1
RAF1 -> MAP2K1/MAP2K2 (phosphorylation)
MAP2K1/MAP2K2 -> MAPK1/MAPK3 (phosphorylation)
MAPK1/MAPK3 => BCL2 (indirect effect)
PIK3CA group -> Phosphatidylinositol-3,4,5-trisphosphate
Phosphatidylinositol-3,4,5-trisphosphate -> PDPK1
PDPK1 -> AKT3/AKT1/AKT2 (phosphorylation)
AKT3/AKT1/AKT2 -| BAD (phosphorylation)
AKT3/AKT1/AKT2 -> CHUK/IKBKB/IKBKG (phosphorylation)
IL3 -> CSF2RB/IL3RA
CSF2RB/IL3RA -> HRAS/KRAS/NRAS
CSF2RB/IL3RA -> PIK3CA group (indirect effect)

Genes:
AKT3 (10000): AKT serine/threonine kinase 3 [K04456; EC 2.7.11.1]
BCL2L11 (10018): BCL2 like 11 [K16341]
PARP2 (10038): poly(ADP-ribose) polymerase 2 [K10798, K28005; EC 2.4.2.-, 2.4.2.30]
PARP3 (10039): poly(ADP-ribose) polymerase family member 3 [K10798; EC 2.4.2.-]
CASP12 (100506742): caspase 12 (gene/pseudogene) [K04741; EC 3.4.22.-]
TUBA1B (10376): tubulin alpha 1b [K07374]
CTSC (1075): cathepsin C [K01275; EC 3.4.14.1]
GADD45G (10912): growth arrest and DNA damage inducible gamma [K04402]
P3R3URF-PIK3R3 (110117499): P3R3URF-PIK3R3 readthrough [K02649]
TUBA3E (112714): tubulin alpha 3e [K07374]
TUBA3D (113457): tubulin alpha 3d [K07374]
CHUK (1147): component of inhibitor of nuclear factor kappa B kinase complex [K04467; EC 2.7.11.10]
PARP1 (142): poly(ADP-ribose) polymerase 1 [K10798, K24070; EC 2.4.2.-, 2.4.2.30]
PARP4 (143): poly(ADP-ribose) polymerase family member 4 [K10798; EC 2.4.2.-]
CSF2RB (1439): colony stimulating factor 2 receptor subunit beta [K04738]
CTSB (1508): cathepsin B [K01363; EC 3.4.22.1]
CTSD (1509): cathepsin D [K01379; EC 3.4.23.5]
CTSH (1512): cathepsin H [K01366; EC 3.4.22.16]
CTSK (1513): cathepsin K [K01371; EC 3.4.22.38]
CTSL (1514): cathepsin L [K01365; EC 3.4.22.15]
CTSV (1515): cathepsin V [K01375; EC 3.4.22.43]
CTSO (1519): cathepsin O [K01374; EC 3.4.22.42]
CTSS (1520): cathepsin S [K01368; EC 3.4.22.27]
CTSW (1521): cathepsin W [K08569; EC 3.4.22.-]
CTSZ (1522): cathepsin Z [K08568; EC 3.4.18.1]
DAB2IP (153090): DAB2 interacting protein [K19901]
DAXX (1616): death domain associated protein [K02308]
GADD45A (1647): growth arrest and DNA damage inducible alpha [K04402]
DDIT3 (1649): DNA damage inducible transcript 3 [K04452]
DFFA (1676): DNA fragmentation factor subunit alpha [K02310]
DFFB (1677): DNA fragmentation factor subunit beta [K02311; EC 3.-.-.-]
EIF2S1 (1965): eukaryotic translation initiation factor 2 subunit alpha [K03237]
ENDOG (2021): endonuclease G [K01173]
AKT1 (207): AKT serine/threonine kinase 1 [K04456; EC 2.7.11.1]
AKT2 (208): AKT serine/threonine kinase 2 [K04456; EC 2.7.11.1]
ERN1 (2081): endoplasmic reticulum to nucleus signaling 1 [K08852; EC 2.7.11.1, 3.1.26.-]
FOS (2353): Fos proto-oncogene, AP-1 transcription factor subunit [K04379]
BBC3 (27113): BCL2 binding component 3 [K10132]
HTRA2 (27429): HtrA serine peptidase 2 [K08669; EC 3.4.21.108]
GZMB (3002): granzyme B [K01353; EC 3.4.21.79]
APAF1 (317): apoptotic peptidase activating factor 1 [K02084]
HRAS (3265): HRas proto-oncogene, GTPase [K02833]
BIRC2 (329): baculoviral IAP repeat containing 2 [K16060]
BIRC3 (330): baculoviral IAP repeat containing 3 [K16060]
XIAP (331): X-linked inhibitor of apoptosis [K04725; EC 2.3.2.27]
BIRC5 (332): baculoviral IAP repeat containing 5 [K08731]
FAS (355): Fas cell surface death receptor [K04390]
IKBKB (3551): inhibitor of nuclear factor kappa B kinase subunit beta [K07209; EC 2.7.11.10]
FASLG (356): Fas ligand [K04389]
IL3 (3562): interleukin 3 [K04736]
IL3RA (3563): interleukin 3 receptor subunit alpha [K04737]
ITPR1 (3708): inositol 1,4,5-trisphosphate receptor type 1 [K04958]
ITPR2 (3709): inositol 1,4,5-trisphosphate receptor type 2 [K04959]
ITPR3 (3710): inositol 1,4,5-trisphosphate receptor type 3 [K04960]
JUN (3725): Jun proto-oncogene, AP-1 transcription factor subunit [K04448]
KRAS (3845): KRAS proto-oncogene, GTPase [K07827]
LMNA (4000): lamin A/C [K12641]
LMNB1 (4001): lamin B1 [K07611]
MCL1 (4170): MCL1 apoptosis regulator, BCL2 family member [K02539]
MAP3K5 (4217): mitogen-activated protein kinase kinase kinase 5 [K04426; EC 2.7.11.25]
GADD45B (4616): growth arrest and DNA damage inducible beta [K04402]
ATF4 (468): activating transcription factor 4 [K04374]
ATM (472): ATM serine/threonine kinase [K04728; EC 2.7.11.1]
NFKB1 (4790): nuclear factor kappa B subunit 1 [K02580]
NFKBIA (4792): NFKB inhibitor alpha [K04734]
NGF (4803): nerve growth factor [K02582]
NRAS (4893): NRAS proto-oncogene, GTPase [K07828]
NTRK1 (4914): neurotrophic receptor tyrosine kinase 1 [K03176; EC 2.7.10.1]
PDPK1 (5170): 3-phosphoinositide dependent protein kinase 1 [K06276; EC 2.7.11.1]
TUBA8 (51807): tubulin alpha 8 [K07374]
PIK3CA (5290): phosphatidylinositol-4,5-bisphosphate 3-kinase catalytic subunit alpha [K00922; EC 2.7.1.153]
PIK3CB (5291): phosphatidylinositol-4,5-bisphosphate 3-kinase catalytic subunit beta [K00922; EC 2.7.1.153]
PIK3CD (5293): phosphatidylinositol-4,5-bisphosphate 3-kinase catalytic subunit delta [K00922; EC 2.7.1.153]
PIK3R1 (5295): phosphoinositide-3-kinase regulatory subunit 1 [K02649]
PIK3R2 (5296): phosphoinositide-3-kinase regulatory subunit 2 [K02649]
PMAIP1 (5366): phorbol-12-myristate-13-acetate-induced protein 1 [K10131]
SEPTIN4 (5414): septin 4 [K16943]
CYCS (54205): cytochrome c, somatic [K08738]
PIDD1 (55367): p53-induced death domain protein 1 [K10130]
PRF1 (5551): perforin 1 [K07818]
MAPK1 (5594): mitogen-activated protein kinase 1 [K04371; EC 2.7.11.24]
MAPK3 (5595): mitogen-activated protein kinase 3 [K04371; EC 2.7.11.24]
MAPK8 (5599): mitogen-activated protein kinase 8 [K04440; EC 2.7.11.24]
MAPK9 (5601): mitogen-activated protein kinase 9 [K04440; EC 2.7.11.24]
MAPK10 (5602): mitogen-activated protein kinase 10 [K04440; EC 2.7.11.24]
MAP2K1 (5604): mitogen-activated protein kinase kinase 1 [K04368; EC 2.7.12.2]
MAP2K2 (5605): mitogen-activated protein kinase kinase 2 [K04369; EC 2.7.12.2]
DIABLO (56616): diablo IAP-binding mitochondrial protein [K10522]
BAD (572): BCL2 associated agonist of cell death [K02158]
BAK1 (578): BCL2 antagonist/killer 1 [K14021]
PTPN13 (5783): protein tyrosine phosphatase non-receptor type 13 [K02374]
BAX (581): BCL2 associated X, apoptosis regulator [K02159]
RAF1 (5894): Raf-1 proto-oncogene, serine/threonine kinase [K04366; EC 2.7.11.1]
BCL2 (596): BCL2 apoptosis regulator [K02161]
BCL2A1 (597): BCL2 related protein A1 [K02162]
RELA (5970): RELA proto-oncogene, NF-kB subunit [K04735]
BCL2L1 (598): BCL2 like 1 [K04570]
ACTB (60): actin beta [K05692]
BID (637): BH3 interacting domain death agonist [K04726]
TP53AIP1 (63970): tumor protein p53 regulated apoptosis inducing protein 1 [K13773]
SPTAN1 (6709): spectrin alpha, non-erythrocytic 1 [K06114]
ACTG1 (71): actin gamma 1 [K05692]
TNF (7124): tumor necrosis factor [K03156]
TNFRSF1A (7132): TNF receptor superfamily member 1A [K03158]
TP53 (7157): tumor protein p53 [K04451]
TRAF1 (7185): TNF receptor associated factor 1 [K03172]
TRAF2 (7186): TNF receptor associated factor 2 [K03173; EC 2.3.2.27]
TUBA4A (7277): tubulin alpha 4a [K07374]
TUBA3C (7278): tubulin alpha 3c [K07374]
TUBA1A (7846): tubulin alpha 1a [K07374]
TUBAL3 (79861): tubulin alpha like 3 [K07374]
TUBA4B (80086): tubulin alpha 4b [K07374]
CAPN1 (823): calpain 1 [K01367; EC 3.4.22.52]
CAPN2 (824): calpain 2 [K03853; EC 3.4.22.53]
CASP2 (835): caspase 2 [K02186; EC 3.4.22.55]
CASP3 (836): caspase 3 [K02187; EC 3.4.22.56]
CASP6 (839): caspase 6 [K04396; EC 3.4.22.59]
CASP7 (840): caspase 7 [K04397; EC 3.4.22.60]
CASP8 (841): caspase 8 [K04398; EC 3.4.22.61]
CASP9 (842): caspase 9 [K04399; EC 3.4.22.62]
CASP10 (843): caspase 10 [K04400; EC 3.4.22.63]
TUBA1C (84790): tubulin alpha 1c [K07374]
LMNB2 (84823): lamin B2 [K07611]
PIK3R3 (8503): phosphoinositide-3-kinase regulatory subunit 3 [K02649]
IKBKG (8517): inhibitor of nuclear factor kappa B kinase regulatory subunit gamma [K07210]
TRADD (8717): TNFRSF1A associated via death domain [K03171]
CTSF (8722): cathepsin F [K01373; EC 3.4.22.41]
RIPK1 (8737): receptor interacting serine/threonine kinase 1 [K02861; EC 2.7.11.1]
HRK (8739): harakiri, BCL2 interacting protein [K02512]
TNFSF10 (8743): TNF superfamily member 10 [K04721]
FADD (8772): Fas associated via death domain [K02373]
TNFRSF10B (8795): TNF receptor superfamily member 10b [K04722]
TNFRSF10A (8797): TNF receptor superfamily member 10a [K04722]
CFLAR (8837): CASP8 and FADD like apoptosis regulator [K04724]
NOL3 (8996): nucleolar protein 3 [K28177]
MAP3K14 (9020): mitogen-activated protein kinase kinase kinase 14 [K04466; EC 2.7.11.25]
AIFM1 (9131): apoptosis inducing factor mitochondria associated 1 [K04727; EC 1.-.-.-]
EIF2AK3 (9451): eukaryotic translation initiation factor 2 alpha kinase 3 [K08860; EC 2.7.11.1]

Compounds on the reference map, across all species:
Hydrogen peroxide; Calcium cation; Sphingosine; Phosphatidylinositol-3,4,5-trisphosphate

Network elements:
Intrinsic apoptotic pathway (N00098): (PMAIP1,BBC3,BAD,BCL2L11) -| (BCL2,BCL2L1) -| (BAX,BAK1) -> CYCS == APAF1 -> CASP9 -> (CASP3,CASP7)
Extrinsic apoptotic pathway (N00145): TNF -> TNFRSF1A -> (RIPK1+TRADD+TRAF2/5) -> FADD -> CASP8 -> (CASP3,CASP7)
Crosstalk between extrinsic and intrinsic apoptotic pathways (N00146): (FASLG,TNFSF10) -> (FAS,TNFRSF10B) -> FADD -> (CASP8,CASP10) -> BID -> (BAX,BAK1) -> CYCS == APAF1 -> CASP9 -> (CASP3,CASP7)
mGluR5-Ca2+ -apoptotic pathway (N00984): Glutamate -> GRM5 -> GNAQ -> PLCB -> IP3 -> ITPR -> Ca2+ -- MCU -> Ca2+(mito) -- MPTP -> CYCS == APAF1 -> CASP9 -> (CASP3,CASP7)
FAS-JNK signaling pathway (N01056): FASLG -> FAS -> (DAXX+ASK1) -> JNK

Drugs:
Etanercept (USAN/INN); Adalimumab (USAN/INN); Infliximab (USAN/INN); Certolizumab pegol (USAN/INN); Daniplestim (USAN/INN); Golimumab (USAN/INN); Lenalidomide (JAN/USAN/INN); Mapatumumab (USAN/INN); Nerelimomab (USAN/INN); Oblimersen sodium (USAN); Relacatib (USAN/INN); Afelimomab (INN); Oblimersen (INN); Obatoclax mesylate (USAN); Pomalidomide (JAN/USAN/INN); Veliparib (JAN/USAN/INN); Olaparib (JAN/USAN/INN); Lenalidomide hydrate (JAN); Drozitumab (USAN/INN); Fulranumab (USAN/INN); Iniparib (USAN/INN); Rucaparib (USAN/INN); Niraparib (USAN); Rucaparib phosphate (USAN); Afuresertib (USAN/INN); Afuresertib hydrochloride (USAN); Idelalisib (JAN/USAN/INN); Venetoclax (JAN/USAN/INN); Talazoparib (USAN/INN); Talazoparib tosylate (USAN); Rucaparib camsylate (USAN); Selonsertib (JAN/USAN/INN); Rimiducid (USAN/INN); Tagraxofusp (USAN/INN); Pamiparib (USAN/INN); Niraparib tosylate (USAN); Murizatoclax (USAN/INN); Tapotoclax (USAN/INN); Brensocatib (USAN/INN); Eclitasertib (USAN/INN); Ozekibart (USAN); Xevinapant (JAN/USAN/INN); Brensocatib hydrate (JAN); Flizasertib (USAN/INN); Ocadusertib (USAN); Sonrotoclax (USAN/INN); Oditrasertib (USAN/INN); Saruparib (USAN/INN); Lartesertib (USAN/INN); Surzetoclax (USAN/INN); Zamzetoclax (USAN/INN); Senaparib (INN); Florensocatib (USAN/INN); Itareparib (USAN/INN); Xelafaslatide (USAN/INN)

Related pathways:
MAPK signaling pathway; Calcium signaling pathway; NF-kappa B signaling pathway; p53 signaling pathway; Protein processing in endoplasmic reticulum; PI3K-Akt signaling pathway; Natural killer cell mediated cytotoxicity; TNF signaling pathway

References:
Savitskaya MA and Onishchenko GE. Mechanisms of Apoptosis. Biochemistry (Mosc) 80:1393-417 (2015) doi:10.1134/S0006297915110012
Schleich K and Lavrik IN. Mathematical modeling of apoptosis. Cell Commun Signal 11:44 (2013) doi:10.1186/1478-811X-11-44
Lavrik I et al. Death receptor signaling. J Cell Sci 118:265-7 (2005) doi:10.1242/jcs.01610
Jin Z and El-Deiry WS. Overview of cell death signaling pathways. Cancer Biol Ther 4:139-63 (2005) doi:10.4161/cbt.4.2.1508
Benn SC and Woolf CJ. Adult neuron survival strategies--slamming on the brakes. Nat Rev Neurosci 5:686-700 (2004) doi:10.1038/nrn1477
Orrenius S et al. Regulation of cell death: the calcium-apoptosis link. Nat Rev Mol Cell Biol 4:552-65 (2003) doi:10.1038/nrm1150
Clarke P and Tyler KL. Apoptosis in animal models of virus-induced disease. Nat Rev Microbiol 7:144-55 (2009) doi:10.1038/nrmicro2071
Wen X et al. Caspase-mediated programmed cell death pathways as potential therapeutic targets in cancer. Cell Prolif 45:217-24 (2012) doi:10.1111/j.1365-2184.2012.00814.x
Shalini S et al. Old, new and emerging functions of caspases. Cell Death Differ 22:526-39 (2015) doi:10.1038/cdd.2014.216
Philchenkov A. Caspases: potential targets for regulating cell death. J Cell Mol Med 8:432-44 (2004) doi:10.1111/j.1582-4934.2004.tb00468.x
Stroh C and Schulze-Osthoff K. Death by a thousand cuts: an ever increasing list of caspase substrates. Cell Death Differ 5:997-1000 (1998) PMID:9894605
Safa AR. c-FLIP, a master anti-apoptotic regulator. Exp Oncol 34:176-84 (2012)
Jeong SY and Seol DW. The role of mitochondria in apoptosis. BMB Rep 41:11-22 (2008) doi:10.5483/bmbrep.2008.41.1.011
Parsons MJ and Green DR. Mitochondria in cell death. Essays Biochem 47:99-114 (2010) doi:10.1042/bse0470099
Strasser A. The role of BH3-only proteins in the immune system. Nat Rev Immunol 5:189-200 (2005) doi:10.1038/nri1568
Schonthal AH. Endoplasmic reticulum stress: its role in disease and novel prospects for therapy. Scientifica (Cairo) 2012:857516 (2012) doi:10.6064/2012/857516
Malhi H and Kaufman RJ. Endoplasmic reticulum stress in liver disease. J Hepatol 54:795-809 (2011) doi:10.1016/j.jhep.2010.11.005
Malhotra JD and Kaufman RJ. The endoplasmic reticulum and the unfolded protein response. Semin Cell Dev Biol 18:716-31 (2007) doi:10.1016/j.semcdb.2007.09.003
Wu J and Kaufman RJ. From acute ER stress to physiological roles of the Unfolded Protein Response. Cell Death Differ 13:374-84 (2006) doi:10.1038/sj.cdd.4401840
Repnik U et al. Lysosomes and lysosomal cathepsins in cell death. Biochim Biophys Acta 1824:22-33 (2012) doi:10.1016/j.bbapap.2011.08.016
Cesen MH et al. Lysosomal pathways to cell death and their therapeutic applications. Exp Cell Res 318:1245-51 (2012) doi:10.1016/j.yexcr.2012.03.005
Dashzeveg N and Yoshida K. Cell death decision by p53 via control of the mitochondrial membrane. Cancer Lett 367:108-12 (2015) doi:10.1016/j.canlet.2015.07.019
Bouchier-Hayes L and Green DR. Caspase-2: the orphan caspase. Cell Death Differ 19:51-7 (2012) doi:10.1038/cdd.2011.157
Baptiste-Okoh N et al. A role for caspase 2 and PIDD in the process of p53-mediated apoptosis. Proc Natl Acad Sci U S A 105:1937-42 (2008) doi:10.1073/pnas.0711800105
Aggarwal BB. Signalling pathways of the TNF superfamily: a double-edged sword. Nat Rev Immunol 3:745-56 (2003) doi:10.1038/nri1184
Steelman LS et al. JAK/STAT, Raf/MEK/ERK, PI3K/Akt and BCR-ABL in cell cycle progression and leukemogenesis. Leukemia 18:189-218 (2004) doi:10.1038/sj.leu.2403241
Dragovich T et al. Signal transduction pathways that regulate cell survival and cell death. Oncogene 17:3207-13 (1998) PMID:9916983
Sofroniew MV et al. Nerve growth factor signaling, neuroprotection, and neural repair. Annu Rev Neurosci 24:1217-81 (2001) doi:10.1146/annurev.neuro.24.1.1217
Kristiansen M and Ham J. Programmed cell death during neuronal development: the sympathetic neuron model. Cell Death Differ 21:1025-35 (2014) doi:10.1038/cdd.2014.47
Logue SE and Martin SJ. Caspase activation cascades in apoptosis. Biochem Soc Trans 36:1-9 (2008) doi:10.1042/BST0360001
Boivin WA et al. Intracellular versus extracellular granzyme B in immunity and disease: challenging the dogma. Lab Invest 89:1195-220 (2009) doi:10.1038/labinvest.2009.91
Cullen SP et al. Granzymes in cancer and immunity. Cell Death Differ 17:616-23 (2010) doi:10.1038/cdd.2009.206
Liu K et al. A double-edged sword: role of apoptosis repressor with caspase recruitment domain (ARC) in tumorigenesis and ischaemia/reperfusion (I/R) injury. Apoptosis 28:313-325 (2023) doi:10.1007/s10495-022-01802-4
